Reaction: NADH + H+ + 2-Methylbutanal <-> NAD+ + 2-Methylbutanol (SABIO-RK)

Macaca mulatta: alcohol dehydrogenase (EC 1.1.1.1), ADH1A (P28469). Source: Alpha-isoenzyme of alcohol dehydrogenase from monkey liver. Cloning, expression, mechanism, coenzyme, and substrate specificity (PMID 1618764).
  2-Methylbutanal + NADH + H+ => NAD+ + 2-Methylbutanol; tissue liver; rate law Random Bi Bi; recombinant; pH 7.3, 30 °C; concentration(2-Methylbutanol) 0.0001 to 0.001 M, concentration(NAD+) 0.002 M, kcat 0.77 s^-1, Km(2-Methylbutanol) 0.0002 M
Saccharomyces cerevisiae: alcohol dehydrogenase (NADP+) (EC 1.1.1.2). Source: Purification and characterization of a novel NADP-dependent branched-chain alcohol dehydrogenase from Saccharomyces cerevisiae (PMID 9327572).
  NADH + 2-Methylbutanal + H+ => NAD+ + 2-Methylbutanol; rate law Substrate inhibition; pH 6.7, 30 °C; kcat 92.3 s^-1, kcat/Km(2-Methylbutanal) 5200 M^-1 s^-1, Ki(2-Methylbutanal) 0.00461 M, Km(2-Methylbutanal) 0.0177 M, concentration(NADH) 0.00015 M